Measured equilibrium constants and enthalpies of enzyme-catalysed reactions
quinate(aq) + NAD(aq) = 5-dehydroquinate(aq) + NADH(aq)
  Davis B.D.; Gilvarg C.; Mitsuhashi S.; Methods Enzymol.; 2 300 (1955). Method: spectrophotometry. Buffer: phosphate or (Tris + HCl).
  - K' 0.00461, T 305.15 K, pH 7.2, rating D

Thermodynamics of the reactions of quinate dehydrogenase (EC 1.1.1.24), NIST TECRDB.